PXN: innate immunity interactions
Curated in InnateDB. Organism: Homo sapiens.

- LCP1, PRKCB, CSF2RA, CSF2RB, PXN and CFL1 physically associate (physical association). anti bait coimmunoprecipitation, eosinophil, PMID 21525390